Relations of Homo sapiens PDE4C in KEGG, through Pathway Commons
The pairs below are inferred automatically from reactions and complexes. Any citations are for those, not for the pair itself.

PDE4C catalyses a step that precedes the step catalysed by ACSL4; ACSM5; ACSS2; ADPGK; ASNS; ASS1; CARNS1; FBP1; HLCS; LIPT1; NADSYN1; PPCS; SEPHS1; SLC27A5.